Target: VAMP2
Organism: Homo sapiens
Identifier: P63027
Protein name: Vesicle-associated membrane protein 2

Regulation collected from pathway and interaction resources:
1. CPLX1 (Complexin-1) activates VAMP2 [HINT, HPRD, SPIKE, Wang; PMID 11832227, 21785412, 21785414, 16189514]
2. SNCA (Alpha-synuclein) inhibits VAMP2 [BioGRID, HINT, IntAct, SIGNOR; PMID 29608598, 20798282, 31686426, 31110017]
3. SYP (Synaptophysin) activates VAMP2 [HPRD, SIGNOR; PMID 12181340, 12485399, 17331077, 26903854]
4. ATM (Serine-protein kinase ATM) acts on VAMP2 [SPIKE; PMID 17525332]
5. CADPS (Calcium-dependent secretion activator 1) activates VAMP2 [SIGNOR; PMID 24363652]
6. CADPS2 (Calcium-dependent secretion activator 2) activates VAMP2 [SIGNOR; PMID 24363652]
7. MYO5A (Unconventional myosin-Va) activates VAMP2 [SIGNOR; PMID 21077886]
8. SNAP91 (Clathrin coat assembly protein AP180) activates VAMP2 [SIGNOR; PMID 26903854]
9. STON2 (Stonin-2) activates VAMP2 [SIGNOR; PMID 26903854]
10. Signalling regulators without a cited paper, each activates VAMP2: RAB3A, RAB3GAP2, RIMS1, SLC17A7, SLC18A2, SLC18A3, STXBP1, SYT1, UNC13B [Wang]
11. AR (Androgen receptor) regulates transcription of VAMP2 [HTRIdb; PMID 20610535]
12. EGR1 (Early growth response protein 1) induces transcription of VAMP2 [DoRothEA-A, ExTRI, HTRI, HTRIdb, NTNU.Curated, PAZAR, RegNetwork, TRED, DoRothEA confidence A; PMID 8774732]
13. FOXP3 (Forkhead box protein P3) regulates transcription of VAMP2 [HTRIdb; PMID 20554955]
14. MYC (Myc proto-oncogene protein) induces transcription of VAMP2 [DoRothEA-A, HTRI, HTRIdb, RegNetwork, TRED, DoRothEA confidence A; PMID 12695333]
15. SP1 (Transcription factor Sp1) induces transcription of VAMP2 [DoRothEA-A, ExTRI, HTRI, HTRIdb, JASPAR, RegNetwork, TFactS, TRED, TRRD, TRRUST, DoRothEA confidence A; PMID 8774732]
16. hsa-miR-206 targets the mRNA of VAMP2 [miRTarBase; PMID 25481410]
17. hsa-miR-34a targets the mRNA of VAMP2 [miRTarBase; PMID 14697198]
18. Binding partners, no direction known: PRKD3 [HPRD, IntAct, Lit-BM-17, SPIKE; PMID 17196367]; RABAC1 [HPRD, Lit-BM-17, SPIKE; PMID 9341137, 16189514]; SNAP23 [HINT, HPRD, SPIKE; PMID 10713150, 35271311, 16189514]; SNAP29 [HINT, IntAct; PMID 33961781, 25416956]; STX11 [HINT, HPRD, SPIKE; PMID 10036234, 33961781, 16189514]; STX1A [HINT, HPRD, HuRI, IntAct, Lit-BM-17, Wang; PMID 10100611, 11832227, 12093152, 20798282, 9030619, 32296183, 10449403, 7553862]; STX1B [HINT, HPRD, HuRI, IntAct, KEGG; PMID 12093152, 38225382, 32296183]; STX2 [HINT, HuRI; PMID 12828989]; STX3 [HINT, Lit-BM-17; PMID 12828989, 33961781, 26186194]; STX4 [BioGRID, HINT, HPRD, HuRI, IntAct, KEGG, Lit-BM-17; PMID 12517971, 12417022, 30217970, 8760387, 8770861, 25416956, 32296183, 10194441, 10820264]; STXBP2 [HPRD, SPIKE; PMID 12773094, 16189514]; SYPL1 [HINT, HPRD; PMID 33961781, 35271311, 10370136]; TRPC3 [HPRD, TRIP; PMID 15327778]; VAMP8 [HINT, HPRD; PMID 10336434, 12130530]; VAPA [BioGRID, HPRD, SPIKE; PMID 9657962, 16189514]; VAPB [HPRD, SPIKE; PMID 9920726, 16189514]; VCP [HINT, IntAct; PMID 27762274, 32814053]

Intercellular roles and location: intracellular, plasma membrane, transmembrane
SIGNOR pathways: Neurotransmitters release